C1a-C1b:*-C1c:C1c-C1b; C1c-C1b:C1c-*:C1a+C6a-C1b+C6a; C1c-C1c:C1c+*-*+C1b:C6a+N1a-C6a+N1a
KEGG reaction class RC01221 (atom-type changes at the reaction centre, the different atoms and the matched atoms)

## Substrate-product pairs
  L-Glutamate / L-threo-3-Methylaspartate

## Reactions
  L-threo-3-Methylaspartate <=> L-Glutamate (R00262)

## Pathways
  Glyoxylate and dicarboxylate metabolism (rn00630)
  C5-Branched dibasic acid metabolism (rn00660)
  Metabolic pathways (rn01100)
  Microbial metabolism in diverse environments (rn01120)
  Carbon metabolism (rn01200)

## Orthologs
  methylaspartate mutase sigma subunit [EC:5.4.99.1] (K01846)
  methylaspartate mutase epsilon subunit [EC:5.4.99.1] (K19268)
